# KCNJ6 mutation
KEGG variant 3763v1, Homo sapiens
Type: Loss of function
Gene: KCNJ6  G protein-activated inward rectifier potassium channel 2

Variations:
* mutations; OmimVar: 600877

Networks:
* Neuroactive ligand signaling (nt06544)

Diseases:
* Keppen-Lubinsky syndrome (H02236)

References:
* Masotti A et al. Keppen-Lubinsky syndrome is caused by mutations in the inwardly rectifying K+ channel encoded by KCNJ6. Am J Hum Genet 96:295-300 (2015) PMID:25620207
